IMP biosynthesis via de novo pathway in Archaeoglobus fulgidus (strain ATCC 49558 / DSM 4304 / JCM 9628 / NBRC 100126 / VC-16)

Class: Purine metabolism

Sub-pathway: 5-amino-1-(5-phospho-D-ribosyl)imidazole from N(2)-formyl-N(1)-(5-phospho-D-ribosyl)glycinamide
Step 1 of 2: Phosphoribosylformylglycinamidine synthase subunit PurL, gene purL (AF_1940), UniProt O28339, EC 6.3.5.3
  N(2)-formyl-N(1)-(5-phospho-beta-D-ribosyl)glycinamide + L-glutamine + ATP + H2O = 2-formamido-N(1)-(5-O-phospho-beta-D-ribosyl)acetamidine + L-glutamate + ADP + phosphate + H(+) [RHEA:17129]
  Location: Cytoplasm
  Function: Part of the phosphoribosylformylglycinamidine synthase complex involved in the purines biosynthetic pathway. Catalyzes the ATP-dependent conversion of formylglycinamide ribonucleotide (FGAR) and glutamine to yield formylglycinamidine ribonucleotide (FGAM) and glutamate. The FGAM synthase complex is composed of three subunits. PurQ produces an ammonia molecule by converting glutamine to glutamate. PurL transfers the ammonia molecule to FGAR to form FGAM in an ATP-dependent manner. PurS interacts with PurQ and PurL and is thought to assist in the transfer of the ammonia molecule from PurQ to PurL.
  Evidence for the pathway: by sequence model
Step 1 of 2: Phosphoribosylformylglycinamidine synthase subunit PurQ, gene purQ (AF_1260), UniProt O29008, EC 6.3.5.3, 3.5.1.2
  N(2)-formyl-N(1)-(5-phospho-beta-D-ribosyl)glycinamide + L-glutamine + ATP + H2O = 2-formamido-N(1)-(5-O-phospho-beta-D-ribosyl)acetamidine + L-glutamate + ADP + phosphate + H(+) [RHEA:17129]
  L-glutamine + H2O = L-glutamate + NH4(+) [RHEA:15889]
  Location: Cytoplasm
  Evidence for the pathway: by sequence model
Step 1 of 2: Phosphoribosylformylglycinamidine synthase subunit PurS, gene purS (AF_1941), UniProt O28338, EC 6.3.5.3
  N(2)-formyl-N(1)-(5-phospho-beta-D-ribosyl)glycinamide + L-glutamine + ATP + H2O = 2-formamido-N(1)-(5-O-phospho-beta-D-ribosyl)acetamidine + L-glutamate + ADP + phosphate + H(+) [RHEA:17129]
  Location: Cytoplasm
  Evidence for the pathway: by sequence model
Step 2 of 2: Phosphoribosylformylglycinamidine cyclo-ligase, gene purM (AF_1693), UniProt O28580, EC 6.3.3.1
  2-formamido-N(1)-(5-O-phospho-beta-D-ribosyl)acetamidine + ATP = 5-amino-1-(5-phospho-beta-D-ribosyl)imidazole + ADP + phosphate + H(+) [RHEA:23032]
  Location: Cytoplasm
  Evidence for the pathway: by sequence model

Sub-pathway: 5-amino-1-(5-phospho-D-ribosyl)imidazole-4-carboxylate from 5-amino-1-(5-phospho-D-ribosyl)imidazole (carboxylase route)
Step 1 of 1: Phosphoribosylaminoimidazole carboxylase, gene purE (AF_1271), UniProt O28997, EC 4.1.1.21
  5-amino-1-(5-phospho-D-ribosyl)imidazole-4-carboxylate + H(+) = 5-amino-1-(5-phospho-beta-D-ribosyl)imidazole + CO2 [RHEA:10792]
  Function: Catalyzes the reversible conversion of 5-aminoimidazole ribonucleotide (AIR) and CO(2) to 4-carboxy-5-aminoimidazole ribonucleotide (CAIR).
  Evidence for the pathway: by sequence model

Sub-pathway: 5-amino-1-(5-phospho-D-ribosyl)imidazole-4-carboxamide from 5-amino-1-(5-phospho-D-ribosyl)imidazole-4-carboxylate
Step 1 of 2: Putative phosphoribosylaminoimidazole-succinocarboxamide synthase, gene purC (AF_1272), UniProt O28996, EC 6.3.2.6
  5-amino-1-(5-phospho-D-ribosyl)imidazole-4-carboxylate + L-aspartate + ATP = (2S)-2-[5-amino-1-(5-phospho-beta-D-ribosyl)imidazole-4-carboxamido]succinate + ADP + phosphate + 2 H(+) [RHEA:22628]
Step 2 of 2: Adenylosuccinate lyase, gene purB (AF_2242), UniProt O28041, EC 4.3.2.2
  N(6)-(1,2-dicarboxyethyl)-AMP => fumarate + AMP [RHEA:16853]
  (2S)-2-[5-amino-1-(5-phospho-beta-D-ribosyl)imidazole-4-carboxamido]succinate => 5-amino-1-(5-phospho-beta-D-ribosyl)imidazole-4-carboxamide + fumarate [RHEA:23920]

Sub-pathway: 5-formamido-1-(5-phospho-D-ribosyl)imidazole-4-carboxamide from 5-amino-1-(5-phospho-D-ribosyl)imidazole-4-carboxamide (formate route)
Step 1 of 1: 5-formaminoimidazole-4-carboxamide-1-(beta)-D-ribofuranosyl 5'-monophosphate synthetase, gene purP (AF_0113), UniProt O30123, EC 6.3.4.23
  5-amino-1-(5-phospho-beta-D-ribosyl)imidazole-4-carboxamide + formate + ATP = 5-formamido-1-(5-phospho-D-ribosyl)imidazole-4-carboxamide + ADP + phosphate [RHEA:24836]
  Cofactors: Mg(2+), Mn(2+)
  Evidence for the pathway: by sequence model

Sub-pathway: N(1)-(5-phospho-D-ribosyl)glycinamide from 5-phospho-alpha-D-ribose 1-diphosphate
Step 1 of 2: Amidophosphoribosyltransferase, gene purF (AF_0873), UniProt O29388, EC 2.4.2.14
  5-phospho-beta-D-ribosylamine + L-glutamate + diphosphate = 5-phospho-alpha-D-ribose 1-diphosphate + L-glutamine + H2O [RHEA:14905]
  Cofactors: Mg(2+), [4Fe-4S] cluster
  Function: Catalyzes the formation of phosphoribosylamine from phosphoribosylpyrophosphate (PRPP) and glutamine.
  Evidence for the pathway: by sequence model
Step 2 of 2: Phosphoribosylamine--glycine ligase, gene purD (AF_1157), UniProt O29108, EC 6.3.4.13
  5-phospho-beta-D-ribosylamine + glycine + ATP = N(1)-(5-phospho-beta-D-ribosyl)glycinamide + ADP + phosphate + H(+) [RHEA:17453]
  Cofactors: Mg(2+), Mn(2+)
